# TRPML2
Class: voltage-gated ion channel
Family: Transient Receptor Potential channels (TRP)
Genes: human MCOLN2; mouse Mcoln2; rat Mcoln2

Ligands:
- ML SA1 (activator, activation; human; PMID 22415822)
- ML2-SA1 (activator, agonist, selective; pEC50 1.2; human; PMID 30479274)
- phosphatidyl (3,5) inositol bisphosphate (activator, activation; human; PMID 20802798)
- PRU-10 (inhibitor, inhibition; pIC50 5.3; human; PMID 33859333)
- PRU-12 (inhibitor, inhibition; pIC50 5.3; human; PMID 33859333)
- estradiol 3-methyl ether (inhibitor, inhibition; pIC50 5.2; human; PMID 33859333)